Possible Homo sapiens genes, matched automatically to the figure's text: MFAP1, CCL7

Caption: A model for Fic-mediated induction of bacterial cell filamentation and its regulation. Fic-1 and AntF form a dynamic complex under normal conditions in the cell. Potential signals from the environment such as phage infection, starvation, antibiotics, changes in temperature or pH, activate a signaling cascade that leads to the production of a sequestering protein (Seq) that competes for AntF or the activation of a protease that degrades AntF. Freed or activated Fic-1 then inactivates ParE or GyrB by AMPylation, following by inhibition of DNA replication and separation, and leading to initiation of the SOS response, which includes the induction of SulA and the formation of filamentous cells. Alternatively, inactivation of ParE or GyrB by AMPylation may induce cell filamentation through an SOS response–independent pathway (dashed arrows).
Paper: Fic Proteins Inhibit the Activity of Topoisomerase IV by AMPylation in Diverse Bacteria. Can-Hua Lu, et al. Front Microbiol. 2020;11:2084. PMC7479194, FIGURE 8
Pathway figure: Model for Fic-mediated induction of bacterial cell filamentation and its regulation
